Cardiolipin synthase (CMP-forming), mitochondrial (CLS, UniProt Q93YW7)

Organism: Arabidopsis thaliana
EC: 2.7.8.41

Function
Catalyzes the synthesis of cardiolipin (CL) (diphosphatidylglycerol) by specifically transferring a phosphatidyl group from CDP-diacylglycerol to phosphatidylglycerol (PG). Cannot catalyze the phosphatidyl group transfer from one PG molecule to another to form CL. Possesses high activity with PG species carrying dioleoyl groups and low activity with species carrying one or two palmitoyl groups. CL is a key phospholipid in mitochondrial membranes and plays important roles in maintaining the functional integrity and dynamics of mitochondria under both optimal and stress conditions. In mitochondrial fission, CL stabilizes the protein complex of the major mitochondrial fission factors, DRP3A and DRP3B.

Reactions catalysed
CDP-DG(16:0/16:0) + PG(16:0/16:0) => Cytidine monophosphate + Hydrogen Ion + CL(16:0/16:0/16:0/16:0)